MIBiG BGC0003367: pyoverdine L48, Pseudomonine

Organism: Pseudomonas entomophila str. L48 (NCBI taxon 384676)
Biosynthetic class: NRPS, Type I
Locus: CT573326.1, positions 3198055-3279945. Evidence linking the locus to the compound: Knock-out studies [doi:10.1007/s10534-009-9247-y]
Annotation: completeness unknown, quality questionable.

Compounds
- pyoverdine L48:  C53H74N18O20, 1282.5327 Da; SMILES [H]NC(C[C@H](NC([C@@H](NC(C1N(C(C=C(O)C(O)=C2)=C2C=C3N4C(CCC4=O)=O)C3NCC1)=O)C)=O)C(N[C@H](C(N[C@@H]([C@H](O)C5=CN([H])C=N5)C(NCC(NCC(N[C@H](C(N[C@@]([H])([C@@H](C)O[H])C(N[C@@H](CO[H])C(NC6C(N(O)CCC6)=O)=O)=O)=O)C)=O)=O)=O)=O)CCN[H])=O)=O; bioactivity: Other; structure evidence: Mass spectrometry [doi:10.1007/s10534-009-9247-y]
- Pseudomonine: C16H18N4O4, 330.1328 Da; SMILES CC1C(C(=O)N(O1)CCC2=CN=CN2)NC(=O)C3=CC=CC=C3O; bioactivity: Other; structure evidence: Mass spectrometry [doi:10.1007/s10534-009-9247-y]

References: doi:10.1007/s10534-009-9247-y